Fe(II)-[cytochrome c3] (cpd42153) in ModelSEED biochemistry

Formed in:
- H2 + 2 Fe(III)-[cytochrome c3] <=> 2 H+ + 2 Fe(II)-[cytochrome c3] (rxn49362)
- Sulfite + H2S + 2 Fe(III)-[cytochrome c3] <=> H2S2O3 + 2 Fe(II)-[cytochrome c3] (rxn53224)